inwardlyrectifyingkchannel
Organism: Homo sapiens
Source: Surfaceome, functional category of intercellular communication
Parent category: transporter

Members (3):
1. KCNJ12, KCNJ3, KCNJ4